Tricarboxylic acid cycle in Chlamydia trachomatis serovar D (strain ATCC VR-885 / DSM 19411 / UW-3/Cx)

Class: Carbohydrate metabolism

Sub-pathway: (S)-malate from fumarate
Step 1 of 1: Fumarate hydratase class II, gene fumC (CT_855), UniProt O84863, EC 4.2.1.2
  (S)-malate = fumarate + H2O [RHEA:12460]
  Location: Cytoplasm
  Evidence for the pathway: by sequence model

Sub-pathway: succinate from succinyl-CoA (ligase route)
Step 1 of 1: Succinate--CoA ligase [ADP-forming] subunit beta, gene sucC (CT_821), UniProt O84828, EC 6.2.1.5
  succinyl-CoA + ADP + phosphate => succinate + ATP + CoA [RHEA:17661]
  succinyl-CoA + GDP + phosphate => GTP + succinate + CoA [RHEA:22120]
  Cofactors: Mg(2+)
  Function: Succinyl-CoA synthetase functions in the citric acid cycle (TCA), coupling the hydrolysis of succinyl-CoA to the synthesis of either ATP or GTP and thus represents the only step of substrate-level phosphorylation in the TCA. The beta subunit provides nucleotide specificity of the enzyme and binds the substrate succinate, while the binding sites for coenzyme A and phosphate are found in the alpha subunit.
  Evidence for the pathway: by sequence model
